MNXR116126: IDH-K/P

Reaction: a phosphorylated isocitrate dehydrogenase + ADP = an isocitrate dehydrogenase + ATP
Not balanced or not checked.
Compounds:
- a phosphorylated isocitrate dehydrogenase (MNXM11908; metacycM:Iso-Cit)
- ADP (MNXM40333; chebi:456216), C10H12N5O10P2, charge -3, SMILES NC1=NC=NC2=C1N=CN2[C@@H]1O[C@H](COP(=O)([O-])OP(=O)([O-])[O-])[C@@H](O)[C@H]1O
- an isocitrate dehydrogenase (MNXM11913; metacycM:isocitrate-dehydrogenase)
- ATP (MNXM3; chebi:30616), C10H12N5O13P3, charge -4, SMILES NC1=NC=NC2=C1N=CN2[C@@H]1O[C@H](COP(=O)([O-])OP(=O)([O-])OP(=O)([O-])[O-])[C@@H](O)[C@H]1O
EC numbers: 2.7.11.5 ([isocitrate dehydrogenase (NADP(+))] kinase)

The same reaction in each source database:
- MetaCyc PHOSICITDEHASE-RXN: an isocitrate dehydrogenase + ATP <=> a phosphorylated isocitrate dehydrogenase + ADP
- ModelSEED rxn20545 (IDH-K/P; ATP:[isocitrate dehydrogenase (NADP+)] phosphotransferase; ICDH kinase/phosphatase; IDH kinase; IDH kinase/phosphatase; IDHK/P; PHOSICITDEHASE-RXN.c; STK3; [isocitrate dehydrogenase (NADP)] kinase; [isocitrate dehydrogenase (NADP+)] kinase; isocitrate dehydrogenase kinase (phosphorylating); isocitrate dehydrogenase kinase/phosphatase): ATP + isocitrate-dehydrogenase = ADP + Iso-Cit
